Organism: Homo sapiens
Source: PhosphoSitePlus regulatory sites

Modified sites with a known effect (6):
- S938 phosphorylation: WDIPRNEsSDSALGD | function: protein stabilization; molecular association, regulation; phosphorylation | process: signaling pathway regulation | protein binding: HSP90A (induced) | other binding: DNA (induced) | PMID 30699359
- S939 phosphorylation: DIPRNESsDSALGDS | function: protein stabilization; molecular association, regulation | process: signaling pathway regulation | protein binding: HSP90A (induced) | other binding: DNA (induced) | PMID 30699359
- S941 phosphorylation: PRNESSDsALGDSES | function: protein stabilization; molecular association, regulation | process: signaling pathway regulation | protein binding: HSP90A (induced) | other binding: DNA (induced) | PMID 30699359
- S946 phosphorylation: SDSALGDsESEDTGH | function: protein stabilization; molecular association, regulation | process: signaling pathway regulation | protein binding: HSP90A (induced) | other binding: DNA (induced) | PMID 30699359
- S948 phosphorylation: SALGDSEsEDTGHDM | function: protein stabilization; molecular association, regulation | process: signaling pathway regulation | protein binding: HSP90A (induced) | other binding: DNA (induced) | PMID 30699359
- K1119 ubiquitylation: QELYFKSkMLSEYLR | domain FNIP_C | function: protein degradation; ubiquitination | PMID 30699359

Protein: FNIP1 (folliculin interacting protein 1)
UniProt: Q8TF40
